Reaction: 1,2-Diacyl-sn-glycerol (1-hexadecanoyl,2-(9Z)-octadecenoyl, 16:0/18:1(9Z)) + octadecenoate = Triacylglycerol (16:0/18:1(9Z)/18:1(11Z)) + H2O
Not balanced or not checked.
Compounds:
- 1,2-Diacyl-sn-glycerol (1-hexadecanoyl,2-(9Z)-octadecenoyl, 16:0/18:1(9Z)) (MNXM145574; biggM:12dgr1601819Z)
- octadecenoate (MNXM65309; chebi:78049), CO2*, charge -1, SMILES [*]C(=O)[O-]
- Triacylglycerol (16:0/18:1(9Z)/18:1(11Z)) (MNXM728757; seedM:cpd30571)
- H2O (WATER; mnx:WATER), H2O, charge 0, SMILES [H]O[H]

The same reaction in each source database:
- ModelSEED: H2O + Triacylglycerol (16:0/18:1(9Z)/18:1(11Z)) = H+ + octadecenoate + 1,2-Diacyl-sn-glycerol (1-hexadecanoyl,2-(9Z)-octadecenoyl, 16:0/18:1(9Z))

Names: triacylglycerol acylhydrolase (16:0/18:1(9Z)/18:1(11Z)); R_TAGAH1601819Z18111Z

Source identifiers: ModelSEED rxn35101
MetaNetX MNXR180841
